superpathway of Clostridium acetobutylicum acidogenic fermentation

Source: MetaCyc pathway diagram

Processes:
1. 2 acetyl-CoA <=> coenzyme A + acetoacetyl-CoA
   catalysed by: acetyl-CoA C-acetyltransferase; PhbA; Thl (inhibited by 5,5'-dithio-bis-2-nitrobenzoate, ATP, butanoyl-CoA, coenzyme A, iodoacetamide); mitochondrial acetyl-CoA acetyltransferase (needs or is activated by K+ [mitochondrial matrix], Na+ [mitochondrial matrix]); AtoB (inhibited by acetoacetyl-CoA); acetyl-CoA acetyltransferase; Erg10; acetoacetyl-CoA thiolase; PhaA; cytosolic acetyl-CoA acetyltransferase; BktB; MvaE (inhibited by coenzyme A)
2. acetoacetyl-CoA + NADH + H+ => NAD+ + (S)-3-hydroxybutanoyl-CoA
   catalysed by: Hbd; MdpX; crotonyl-CoA hydratase/(S)-3-hydroxybutyryl-CoA dehydrogenase
3. (S)-3-hydroxybutanoyl-CoA <=> H2O + crotonyl-CoA
   catalysed by: Crt (inhibited by crotonyl-CoA); crotonase; Ech; crotonyl-CoA hydratase/(S)-3-hydroxybutyryl-CoA dehydrogenase; enoyl-CoA hydratase
4. crotonyl-CoA + a reduced electron-transfer flavoprotein <=> butanoyl-CoA + an oxidized electron-transfer flavoprotein + H+
   catalysed by: Bcd; butyryl-CoA dehydrogenase; SCAD
5. phosphate + butanoyl-CoA <=> coenzyme A + butanoyl phosphate
   catalysed by: Ptb (inhibited by butanoyl phosphate, phosphate, ADP, butanoyl-CoA, ATP, NADPH, AMP, NADP+)
6. ADP + butanoyl phosphate <=> butanoate + ATP
   catalysed by: Buk (inhibited by iodoacetamide)
7. ATP + acetate <=> ADP + acetyl phosphate
   catalysed by: AckA; AckA (needs or is activated by Mn2+) (inhibited by p-hydroxymercuribenzoate, Hg2+); Ack (needs or is activated by Mg2+) (inhibited by phenylglyoxal, diethylpyrocarbonate); acetate kinase; acetate kinase (needs or is activated by Mg2+); PurT; EutQ; 129982 [chloroplast]; EutP; AckA (needs or is activated by Mg2+) (inhibited by p-chloromercuribenzoate)
8. coenzyme A + acetyl phosphate <=> phosphate + acetyl-CoA
   catalysed by: PduL; Cre09.g396650.t1.1 [chloroplast]; Pta; Pta [plasma membrane] (needs or is activated by K+ [plasma membrane]) (inhibited by phosphate [plasma membrane], sulfate [plasma membrane], Na+ [plasma membrane], arsenate [plasma membrane]); phosphate acetyltransferase; phosphotransacetylase; Pta (needs or is activated by ammonium, K+) (inhibited by Na+); Pta (needs or is activated by phosphoenolpyruvate, pyruvate) (inhibited by pyruvate, ADP, ATP, NADPH, NADH, phosphoenolpyruvate); Pta (needs or is activated by ammonium chloride, Mg2+) (inhibited by ammonium sulfate); EutD (needs or is activated by pyruvate)
9. 2 an oxidized ferredoxin [iron-sulfur] cluster + coenzyme A + pyruvate <=> acetyl-CoA + 2 a reduced ferredoxin [iron-sulfur] cluster + H+ + CO2
   catalysed by: pyruvate decarboxylase / pyruvate ferredoxin oxidoreductase (PorA, PorD, PorB, PorG); pyruvate-ferredoxin oxidoreductase; Cre11.g473950.t1.1; pyruvate:ferredoxin oxidoreductase (PorE, PorA, PorB, PorD, PorG); pyruvate synthase; PfoA (needs or is activated by thiamine diphosphate) (inhibited by coenzyme A); pyruvate synthase (PorA, PorB, PorC, PorD); pyruvate:ferredoxin oxidoreductase (β subunit, α subunit) (needs or is activated by a [4Fe-4S] iron-sulfur cluster, thiamine diphosphate) (inhibited by coenzyme A); PfoA (needs or is activated by a [4Fe-4S] iron-sulfur cluster, thiamine diphosphate) (inhibited by acetyl-CoA); pyruvate synthase (PorB, PorD, PorA, PorC); pyruvate:ferredoxin oxidoreductase (PorA, PorC, PorB, PorD) (needs or is activated by a [2Fe-2S] iron-sulfur cluster, a [4Fe-4S] iron-sulfur cluster, thiamine diphosphate) (inhibited by nitrite); pyruvate:ferredoxin oxidoreductase; OFOR (2-oxoacid:ferredoxin oxidoreductase α subunit, 2-oxoacid:ferredoxin oxidoreductase β subunit)

Identifier: PWY-6590
